Rhamnogalacturonans-I (cpd28101) in ModelSEED biochemistry

formula C24H34O21R2, charge -2; SMILES *O[C@@H]1O[C@@H](C)[C@H](O)[C@@H](O)[C@H]1O[C@H]1O[C@H](C(=O)[O-])[C@H](O[C@@H]2O[C@@H](C)[C@H](O)[C@@H](O)[C@H]2O[C@H]2O[C@H](C(=O)[O-])[C@H](O*)[C@H](O)[C@H]2O)[C@H](O)[C@H]1O

Synonyms: RG I; RG-I; a rhamnogalacturonan I; a rhamnogalacturonan type I

MetaCyc Rhamnogalacturonans-I

Formed in:
- H2O + 2-O-acetyl-Rhamnogalacturns <=> Acetate + Rhamnogalacturonans-I (rxn22387, EC 3.1.1.86)
- H2O + 3-O-acetyl-Rhamnogalacturns <=> Acetate + Rhamnogalacturonans-I (rxn22388, EC 3.1.1.86)
Consumed in:
- H2O + Rhamnogalacturonans-I <=> L-Rhamnose-rhamnogalacturonan + Rhamnogalacturonan-D-galacturonate (rxn22498, EC 3.2.1.171)
- H2O + Rhamnogalacturonans-I <=> Delta-GalA-rhamnogalacturonan + Rhamnogalacturonan-L-Rhamnose (rxn22499, EC 4.2.2.23)
- Rhamnogalacturonans-I <=> Galactose + D-Galacturonate + L-Rhamnose + L-Arabinofuranose (rxn43579)